Regulon: ZntR regulon
Organism: Caulobacter sp. K31
Source: RegPrecise 3
Regulator type: Transcription factor
Regulation mode: activator
Size: 1 genes in 1 operons
Method: comparative genomics reconstruction; positions are relative to the first gene's start codon
Biological process: Zinc resistance
Effector: Zinc ion, (Zn2+)
Regulator family: MerR
Regulator locus tag: Caul_2331
Regulog: ZntR - Caulobacterales

Regulated operons:
- zntR. Site: ACCTTGGACCACGGTCCAACCT at -40 (score 4.5). Genes: zntR (Caul_2331): Zinc resistance ranscriptional regulator, MerR family.
